Reaction: cis-2-oxohex-4-enoic acid + H(+) + formate = 2-hydroxy-5-methyl-cis,cis-muconic semialdehyde + H2O
Mass and charge balanced.
Compounds:
- cis-2-oxohex-4-enoic acid (MNXM1363905; chebi:38352), C6H8O3, charge 0, SMILES C/C=C\CC(=O)C(=O)O
- H(+) (MNXM1; mnx:PROTON), H, charge 1, SMILES [H+]
- formate (MNXM39; chebi:15740), CHO2, charge -1, SMILES [H]C(=O)[O-]
- 2-hydroxy-5-methyl-cis,cis-muconic semialdehyde (MNXM2927; chebi:28027), C7H8O4, charge 0, SMILES C/C(C=O)=C/C=C(/O)C(=O)O
- H2O (WATER; mnx:WATER), H2O, charge 0, SMILES [H]O[H]

The same reaction in each source database:
- ModelSEED: H2O + 2-Hydroxy-5-methyl-cis,cis-muconic semialdehyde = Formate + H+ + 2-Hydroxy-cis-hex-2,4-dienoate

Names: 2-Hydroxy-5-methyl-cis,cis-muconic-semialdehyde formylhydrolase; 2-hydroxymuconic semi-aldehyde (p-xylene); R05865; 2-hydroxymuconate-6-semialdehyde hydrolase
EC numbers: 3.7.1.9 (2-hydroxymuconate-6-semialdehyde hydrolase)
Source identifiers: ModelSEED rxn04096
MetaNetX MNXR198158
